Text mining of the figure suggests these Homo sapiens genes: BRCA1, SHLD3, SHLD2, BRCA2, RIF1, RAD51
Text mining of the figure suggests these Mus musculus genes: Brca1, Shld3, Shld2, Brca2, Rif1, Rad51

Caption: DNA Double Strand Break repair by Homologous Recombination or Non-Homologous End-Joining pathway. Figure: In the absence of functional BRCA1, DNA Double strand breaks (DSBs) may be repaired by the Non-Homologous End Joining (NHEJ) pathway. Loss of 53BP1 is an acquired resistance mechanism in BRCA1 mutant tumours. 53Bp1 normally promotes DSB repair by NHEJ, by forming a 53Bp1-RIF1 complex that protects DSB ends from endonuclease processing. Loss of 53BP1 prohibits a recruitment of Shieldin (SHLD) complex to DSB, allowing 5′ end resection, and reactivation of HR in a BRCA1 independent manner.
Paper: Overcoming Platinum and PARP-Inhibitor Resistance in Ovarian Cancer. Michelle McMullen, et al. Cancers (Basel). 2020 Jun;12(6):1607. PMC7352566, F1
Pathway figure: DNA Double Strand Break repair by Homologous Recombination or Non-Homologous End-Joining pathway
